Simvastatin Induced Neurite Outgrowth Unveils Role of Cell Surface Cholesterol and Acetyl CoA Carboxylase in SH-SY5Y Cells
Simvastatin Induced Neurite Outgrowth Unveils Role of Cell Surface Cholesterol and Acetyl CoA Carboxylase in SH-SY5Y Cells. Varshiesh Raina, et al. PLoS One. 2013;8(9):e74547. PMC3770597, F7

SIM treatment to SH-SY5Y cells promotes retention of cell surface cholesterol (CSC) which regulates cellular function by stabilizing lipid raft signaling and maintenance of neurite outgrowth. Simultaneously, depletion of cholesterol by SIM activates an intracellular phosphatase i.e. Protein phosphatase 2A (PP2A) which inactivates AMPK by dephosphorylating at Thr 172. This is followed by activation of acetyl CoA carboxylase (ACC) through dephosphorylation at Ser-79. New fatty acids get synthesized which act as precursors for neurites during elongation process.

Possible Homo sapiens genes, matched automatically to the figure's text: PRKAG1, PRKAG3, THRB, PRKAB2, PRKAB1, PRKAA2, THRA, PRKAA1, PRKAG2
